Regulon: TPP regulon
Species: Chlorobium phaeobacteroides BS1
Database: RegPrecise 3
Biological process: Thiamine biosynthesis
Effector: Thiamine pyrophosphate
Regulator family: RF00059
Regulog: TPP - Chlorobiales
Regulator type: RNA regulatory element
Size: 1 genes in 1 operons
Method: comparative genomics reconstruction; positions are relative to the first gene's start codon

Regulated operons:
- thiC. Element: CAAATCATCTTAGGG... at -177 (score 50.5). Genes: thiC (Cphamn1_0909): Thiamin biosynthesis protein ThiC.
